MNXR147126: dolichylphosphate-glucose phosphodiesterase

Reaction: D-glucose (MNXM1364061) + H(+) (MNXM1) + C80 dolichol phosphate (MNXM731232) = a dolichyl beta-D-glucosyl phosphate (MNXM728545) + H2O (WATER)
Mass and charge balanced.
Compounds:
- D-glucose (MNXM1364061; chebi:4167), C6H12O6, charge 0, SMILES OC[C@H]1OC(O)[C@H](O)[C@@H](O)[C@@H]1O
- H(+) (MNXM1; mnx:PROTON), H, charge 1, SMILES [H+]
- C80 dolichol phosphate (MNXM731232; metacycM:CPD-17833), C80H131O4P, charge -2, SMILES CC(C)=CCC/C(C)=C/CC/C(C)=C/CC/C(C)=C\CC/C(C)=C\CC/C(C)=C\CC/C(C)=C\CC/C(C)=C\CC/C(C)=C\CC/C(C)=C\CC/C(C)=C\CC/C(C)=C\CC/C(C)=C\CC/C(C)=C\CC/C(C)=C\CCC(C)CCOP(=O)([O-])[O-]
- a dolichyl beta-D-glucosyl phosphate (MNXM728545; metacycM:CPD-166), C86H142O9P, charge -1, SMILES CC(C)=CCC/C(C)=C/CC/C(C)=C/CC/C(C)=C\CC/C(C)=C\CC/C(C)=C\CC/C(C)=C\CC/C(C)=C\CC/C(C)=C\CC/C(C)=C\CC/C(C)=C\CC/C(C)=C\CC/C(C)=C\CC/C(C)=C\CC/C(C)=C\CCC(C)CCOP(=O)([O-])O[C@@H]1O[C@H](CO)[C@@H](O)[C@H](O)[C@H]1O
- H2O (WATER; mnx:WATER), H2O, charge 0, SMILES [H]O[H]
EC numbers: 3.1.4.48 (dolichylphosphate-glucose phosphodiesterase)

The same reaction in each source database:
- MetaCyc 3.1.4.48-RXN: a dolichyl beta-D-glucosyl phosphate + H2O => a dolichyl phosphate + D-glucopyranose + H+
- ModelSEED rxn43541: H2O + CPD-166 = D-Glucose + H+ + DOLICHOLP
